beta-ionone
Rattus norvegicus, Comparative Toxicogenomics Database, MeSH C008157

Interactions in context:
- beta-ionone promotes the reaction [[Diethylnitrosamine co-treated with 2-Acetylaminofluorene] results in increased expression of HMGCR mRNA] (PMID 20435455)

Effects on cell and tissue processes:
- beta-ionone inhibits the reaction [[Diethylnitrosamine co-treated with 2-Acetylaminofluorene] affects regulation of cholesterol metabolic process], in Plasma (PMID 20435455)
- beta-ionone inhibits the reaction [[[Diethylnitrosamine co-treated with 2-Acetylaminofluorene] affects regulation of cholesterol metabolic process] which results in increased abundance of Cholesterol], in Plasma (PMID 20435455)
